MIR504 (microRNA 504)
Signalling relations curated in SPIKE. Organism: Homo sapiens.

Downstream: MIR504 inhibits (-) DRD1 [Huang 2009, PMID 19135651]
Downstream: MIR504 inhibits (-) VEGFA. ELISA [Ye 2008, PMID 18320040]
Downstream: MIR504 inhibits (-) TP53 by mrna stability [Wan 2011, PMID 21741842] [Hu 2010, PMID 20542001]